MNXR174127: granule-bound starch synthase I

Reaction: NDP-glucoses = Nucleoside-Diphosphates
Not balanced or not checked.
Compounds:
- NDP-glucoses (MNXM588050; seedM:cpd27653), C11H18O14P2*2, charge -2, SMILES [*][C@@H]1[C@H](O)[C@@H](COP(=O)([O-])OP(=O)([O-])O[C@@H]2O[C@H](CO)[C@@H](O)[C@H](O)[C@H]2O)O[C@H]1[*]
- Nucleoside-Diphosphates (MNXM588202; seedM:cpd27685), C5H8O9P2*2, charge -2, SMILES [*][C@@H]1[C@H](O)[C@@H](COP(=O)([O-])OP(=O)([O-])O)O[C@H]1[*]
EC numbers: 2.4.1.242 (NDP-glucose--starch glucosyltransferase)

The same reaction in each source database:
- ModelSEED rxn17587 (granule-bound starch synthase I; 2.4.1.242-RXN.c; GBSS; GBSSI; GBSSII; NDP-glucose--starch glucosyltransferase; NDP-glucose-starch glucosyltransferase; NDP-glucose:(1->4)-alpha-D-glucan 4-alpha-D-glucosyltransferase; NDPglucose-starch glucosyltransferase; granule-bound starch synthase; granule-bound starch synthase II; starch granule-bound nucleoside diphosphate glucose-starch glucosyltransferase; starch synthase II (ambiguous); waxy protein): NDP-glucoses = Nucleoside-Diphosphates
- ModelSEED rxn27517 (NDP-glucose--starch glucosyltransferase; 2.4.1.242-RXN.d; GBSS; GBSSI; GBSSII; NDP-glucose-starch glucosyltransferase; NDP-glucose:(1->4)-alpha-D-glucan 4-alpha-D-glucosyltransferase; NDPglucose-starch glucosyltransferase; granule-bound starch synthase; granule-bound starch synthase I; granule-bound starch synthase II; starch granule-bound nucleoside diphosphate glucose-starch glucosyltransferase; starch synthase II (ambiguous); waxy protein): NDP-glucoses = Nucleoside-Diphosphates
